Trehalose degradation in Salmonella heidelberg (strain SL476)

Class: Glycan degradation

Sub-pathway: D-glucose from alpha,alpha-trehalose
Step 1 of 1: Cytoplasmic trehalase, gene treF (SeHA_C3917), UniProt B4T8D8, EC 3.2.1.28
  alpha,alpha-trehalose + H2O = alpha-D-glucose + beta-D-glucose [RHEA:32675]
  Location: Cytoplasm
  Function: Hydrolyzes trehalose to glucose. Could be involved, in cells returning to low osmolarity conditions, in the utilization of the accumulated cytoplasmic trehalose, which was synthesized in response to high osmolarity.
  Evidence for the pathway: by sequence model
